Curated chemical-gene interactions, Comparative Toxicogenomics Database
Organism: Homo sapiens

The compound results in decreased expression of mRNA:
- CCND1, CCNE1, CDK2, ITGB1, MLC1, PCNA, ROCK1, VIM (PMID 36464354)

Effects on cell and tissue processes:
- the compound results in increased negative regulation of cell cycle G1/S phase transition, in Human Umbilical Vein Endothelial Cells (PMID 36464354)
- the compound results in increased negative regulation of cell migration, in Human Umbilical Vein Endothelial Cells (PMID 36464354)

Compound: spiromesifen (MeSH C521569)
